MNXR123703: RXN66-23.c

Reaction: NAD(P) + 4alpha-carboxy-5alpha-cholest-8-ene-3beta-ol = CO2 + NAD(P)H + 5alpha-cholest-8-en-3-one
Not balanced or not checked.
Compounds:
- NAD(P) (MNXM137; metacycM:NAD-P-OR-NOP), C21H25N7O14P2*, charge -1, SMILES [*]O[C@@H]1[C@H](O)[C@@H](COP(=O)([O-])OP(=O)([O-])OC[C@H]2O[C@@H]([N+]3=CC=CC(C(N)=O)=C3)[C@H](O)[C@@H]2O)O[C@H]1N1C=NC2=C(N)N=CN=C21
- 4alpha-carboxy-5alpha-cholest-8-ene-3beta-ol (MNXM726071; chebi:87055), C28H45O3, charge -1, SMILES CC(C)CCC[C@@H](C)[C@H]1CC[C@H]2C3=C(CC[C@]12C)[C@@]1(C)CC[C@H](O)[C@@H](C(=O)[O-])[C@@H]1CC3
- CO2 (MNXM13; chebi:16526), CO2, charge 0, SMILES O=C=O
- NAD(P)H (MNXM162231; metacycM:NADH-P-OR-NOP), C21H26N7O14P2*, charge -2, SMILES [*]O[C@@H]1[C@H](O)[C@@H](COP(=O)([O-])OP(=O)([O-])OC[C@H]2O[C@@H](N3C=CCC(C(N)=O)=C3)[C@H](O)[C@@H]2O)O[C@H]1N1C=NC2=C1N=CN=C2N
- 5alpha-cholest-8-en-3-one (MNXM740536; chebi:87056), C27H44O, charge 0, SMILES CC(C)CCC[C@@H](C)[C@H]1CC[C@H]2C3=C(CC[C@]12C)[C@@]1(C)CCC(=O)C[C@@H]1CC3
EC numbers: 1.1.1.170 (3beta-hydroxysteroid-4alpha-carboxylate 3-dehydrogenase (decarboxylating))

The same reaction in each source database:
- MetaCyc RXN66-23: 4alpha-carboxy-5alpha-cholesta-8-en-3beta-ol + NAD(P)+ => 5alpha-cholesta-8-en-3-one + CO2 + NAD(P)H
- ModelSEED rxn26877 (RXN66-23.c): 4alpha-carboxy-5alpha-cholesta-8-en-3beta-ol + NAD-P-OR-NOP = CO2 + 5alpha-cholesta-8-en-3-one + NADH-P-OR-NOP
